Ribonuclease 3 (rnc, b2567, UniProt P0A7Y0)

Organism: Escherichia coli K-12 MG1655
EC: 3.1.26.3
General function: tRNA processing
Specific function: Digests double-stranded RNA formed within single-strand substrates, but not RNA-DNA hybrids. Involved in the processing of rRNA precursors, viral transcripts, some mRNAs and at least 1 tRNA (metY, a minor form of tRNA-init-Met). Cleaves the 30S primary rRNA transcript to yield the immediate precursors to the 16S and 23S rRNAs; cleavage can occur in assembled 30S, 50S and even 70S subunits and is influenced by the presence of ribosomal proteins. The E.coli enzyme does not cleave R.capsulatus rRNA precursor, although R.capsulatus will complement an E.coli disruption, showing substrate recognition is different. Removes the intervening sequences from Salmonella typhimurium rRNA precursor. Complements the pre-crRNA processing defect in an rnc deletion in S.pyogenes strain 370, although this E.coli strain does not have the corresponding CRISPR locus (strain TOP10) (PubMed:23535272).

Gene Ontology
Function: ATP binding; cytoplasm; double-stranded RNA binding; metal ion binding; mRNA processing; ribonuclease III activity; RNA phosphodiester bond hydrolysis, endonucleolytic; RNA processing; rRNA binding; rRNA catabolic process; rRNA processing; tRNA processing